Isonocardicin C (cpd17486) in ModelSEED biochemistry

formula C23H26N4O8, charge 0; SMILES [NH3+][C@@H](CCOc1ccc([C@@H]([NH3+])C(=O)N[C@H]2CN([C@@H](C(=O)[O-])c3ccc(O)cc3)C2=O)cc1)C(=O)[O-]; InChIKey CWTCWGGPTVMMLT-INDMIFKZSA-N

Synonyms: (2S)-2-amino-4-{4-[(R)-amino({[(3S)-1-[(R)-carboxy(4-hydroxyphenyl)methyl]-2-oxoazetidin-3-yl]carbamoyl})methyl]phenoxy}butanoate; (2S)-2-azaniumyl-4-{4-[(1R)-1-azaniumyl-2-({(3S)-1-[(R)-carboxylato(4-hydroxyphenyl)methyl]-2-oxoazetidin-3-yl}amino)-2-oxoethyl]phenoxy}butanoate

KEGG C17352; MetaCyc CPD-9416; ChEBI 131920

Formed in:
- S-Adenosyl-L-methionine + Nocardicin G <=> 5-Methylthioadenosine + Isonocardicin C (rxn44697)
Consumed in:
- Isonocardicin C <=> Nocardicin C (rxn42535, EC 5.1.1.14)